mir-241 (WB:WBGene00003335)
GO-CAM causal activity model. Organism: Caenorhabditis elegans.

Annotated activities:
- mir-241 acts in positive regulation of development, heterochronic [PMID 16139228]
- mir-241 acts in miRNA-mediated gene silencing by inhibition of translation [PMID 16139228]